MNXR96077: Aspartate 1-decarboxylase

Reaction: L-aspartate + H(+) = CO2 + beta-alanine
Mass and charge balanced.
EC numbers: 4.1.1.11 (aspartate 1-decarboxylase); 4.1.1.15 (glutamate decarboxylase)

The same reaction in each source database:
- BiGG ASP1DC (Aspartate 1-decarboxylase): Beta-Alanine + CO2 CO2 = L-Aspartate + H+
- KEGG R00489 (L-aspartate 1-carboxy-lyase (beta-alanine-forming)): L-Aspartate <=> beta-Alanine + CO2
- MetaCyc ASPDECARBOX-RXN: H+ + L-aspartate => beta-alanine + CO2
- Rhea 19497: L-aspartate + H(+) = beta-alanine + CO2
- SABIO-RK 921: L-Aspartate = CO2 + beta-Alanine
- ModelSEED rxn00346 (L-aspartate 1-carboxy-lyase (beta-alanine-forming); L-Aspartate 1-carboxy-lyase; L-aspartate 1-carboxy-lyase; L-aspartate alpha-decarboxylase; R00489; aspartate 1-decarboxylase; aspartate alpha-decarboxylase; aspartate1-decarboxylase; aspartic alpha-decarboxylase): L-Aspartate + H+ = CO2 + beta-Alanine
- VMH ASP1DC: h + L-aspartate => Carbon dioxide + beta-alanine
